Ortholog: protein S100-A10
KEGG ortholog K17274
Symbol: S100A10

[Pathways]
Cornified envelope formation (map04382)
Salmonella infection (map05132)

[Functional classification]
KEGG Orthology (KO) > Brite Hierarchies > Protein families: signaling and cellular processes > Exosome
Exosome > Exosomal proteins > Exosomal proteins of microglial cells

[Genes in model organisms]
Homo sapiens (human): S100A10
Mus musculus (house mouse): S100a10
Rattus norvegicus (rat): S100a10
Danio rerio (zebrafish): s100a10b, s100a10a

[Cross-references]
TC: 8.A.81.1.2

[References]
Dziduszko A and Ozbun MA. Annexin A2 and S100A10 regulate human papillomavirus type 16 entry and intracellular trafficking in human keratinocytes. J Virol 87:7502-15 (2013) doi:10.1128/JVI.00519-13
